A biochemical reaction

## Equation
Estradiol-17beta + Reduced acceptor + Oxygen <=> 6beta-Hydroxy-17beta-estradiol + Acceptor + H2O

## Compounds
  H2O (C00001, H2O)
  Oxygen (C00007, O2)
  Acceptor (C00028)
  Reduced acceptor (C00030)
  Estradiol-17beta (C00951, C18H24O2)
  6beta-Hydroxy-17beta-estradiol (C03935, C18H24O3)

## Substrate-product pairs
  Estradiol-17beta / 6beta-Hydroxy-17beta-estradiol (RC00277)

## Pathways
  Steroid hormone biosynthesis (map00140)

The reaction described above: estradiol-17beta,hydrogen-donor:oxygen oxidoreductase (6beta-hydroxylating)
KEGG reaction R03086

## Enzymes
  1.14.1.11 Deleted entry (EC 1.14.99.11)

## Cross-references
  RHEA: 19140
